Pathway figure: AI-driven insights into tumor-immune interactions and memory T cell differentiation
Paper: Artificial intelligence and machine learning in the development of vaccines and immunotherapeutics—yesterday, today, and tomorrow. Elhoucine Elfatimi, et al. Front Artif Intell. 2025;8(NA). PMC12313644, F5
Candidate Homo sapiens genes, from OCR of the figure and alias matching: CD80, CD28, CD4

Caption: AI-driven insights into tumor-immune interactions and memory T cell differentiation. (A) AI’s Role in Tumor-Immune Interactions and Checkpoint Blockade: This panel illustrates how Artificial Intelligence (AI) supports understanding and optimization of tumor-immune interactions, particularly in regulating immune checkpoint inhibitors. Tumor cells suppress T cell activity through checkpoint pathways such as PD-1/PD-L1 and CTLA-4. AI models predict optimal checkpoint blockade strategies by identifying patient-specific responses, discovering biomarkers, and enhancing the efficacy of combination immunotherapies. Integration of multi-omics data (genomics, transcriptomics, proteomics) via AI enables personalized immunotherapy with improved efficacy and reduced toxicity. (B) AI Insights into Memory T-Cell Differentiation: This panel illustrates the role of AI in guiding the differentiation of memory T cells. Following antigen exposure, naïve T cells activate and differentiate into effector and memory T cells. AI enhances this process by predicting activation based on TCR signaling, analyzing differentiation markers, and optimizing memory formation. AI models trained on single-cell RNA sequencing and epigenetic data uncover pathways critical for long-term immune protection, informing vaccine development and cancer immunotherapies. (C) Interaction Between Dendritic Cells and T Cells in Antigen Presentation. This illustration depicts the crucial role of dendritic cells (DCs) in bridging innate and adaptive immunity through antigen presentation. The dendritic cell presents antigens to CD4+ T cells via MHC class II molecules, which are recognized by the T cell receptor (TCR) in conjunction with the CD4 co-receptor, facilitating the activation of helper T cells. Simultaneously, CD8+ T cells recognize antigens presented on MHC class I molecules, with the TCR engaging the complex alongside the CD8 co-receptor, resulting in the activation of cytotoxic T cells. This dual interaction is essential for initiating and coordinating immune responses, enabling helper T cells to support other immune cells and cytotoxic T cells to eliminate infected or malignant cells
